Regulated entity: Val-tRNA(Val)
Type: small molecule
Organism: Homo sapiens
Identifier: CHEBI:29164

Curated causal relations that act on it:
- VARS1 (Valine--tRNA ligase) up-regulates the quantity of Val-tRNA(Val) (small molecule) by chemical modification.
  Evidence (PMID 30755602; Homo sapiens): Aminoacyl-tRNA synthetases (ARSs) function to transfer amino acids to cognate tRNA molecules, which are required for protein translation. VARS encodes the only known valine cytoplasmic-localized aminoacyl-tRNA synthetase.
- tRNA(Val) (small molecule) up-regulates the quantity of Val-tRNA(Val) (small molecule) as its precursor.
  Evidence (PMID 30755602; Homo sapiens): Aminoacyl-tRNA synthetases (ARSs) function to transfer amino acids to cognate tRNA molecules, which are required for protein translation. VARS encodes the only known valine cytoplasmic-localized aminoacyl-tRNA synthetase.
- valine (small molecule) up-regulates the quantity of Val-tRNA(Val) (small molecule) as its precursor.
  Evidence (PMID 30755602; Homo sapiens): Aminoacyl-tRNA synthetases (ARSs) function to transfer amino acids to cognate tRNA molecules, which are required for protein translation. VARS encodes the only known valine cytoplasmic-localized aminoacyl-tRNA synthetase.
- EEF1A1 (Elongation factor 1-alpha 1) up-regulates Val-tRNA(Val) (small molecule) by relocalization.
  Evidence (PMID 23699257; Homo sapiens): During protein synthesis, eEF1A binds to and delivers aminoacylated tRNAs (aa-tRNAs) to the elongating ribosome (Fig. 1). GTP bound to eEF1A is hydrolyzed upon codon-anticodon match between an aa-tRNA in the A site of the ribosome and mRNA bound to the ribosome.
- EEF1A1P5 (Putative elongation factor 1-alpha-like 3) up-regulates Val-tRNA(Val) (small molecule) by relocalization.
  Evidence (PMID 23699257; Homo sapiens): During protein synthesis, eEF1A binds to and delivers aminoacylated tRNAs (aa-tRNAs) to the elongating ribosome (Fig. 1). GTP bound to eEF1A is hydrolyzed upon codon-anticodon match between an aa-tRNA in the A site of the ribosome and mRNA bound to the ribosome.
- EEF1A2 (Elongation factor 1-alpha 2) up-regulates Val-tRNA(Val) (small molecule) by relocalization.
  Evidence (PMID 23699257; Homo sapiens): During protein synthesis, eEF1A binds to and delivers aminoacylated tRNAs (aa-tRNAs) to the elongating ribosome (Fig. 1). GTP bound to eEF1A is hydrolyzed upon codon-anticodon match between an aa-tRNA in the A site of the ribosome and mRNA bound to the ribosome.